MNXR149113: R05088

Reaction: 4-(3-methylbut-2-enyl)-L-tryptophan (MNXM1107073) = Elymoclavine (MNXM5735) + H2O (WATER)
Mass and charge balanced.

The same reaction in each source database:
- ModelSEED rxn03448: H+ + Dimethylallyltryptophan = H2O + Elymoclavine
- ModelSEED rxn06852 (R05088): H+ + Dimethylallyltryptophan = H2O + Elymoclavine
- ModelSEED rxn15512 (R05088): H+ + 4-(3-Methylbut-2-enyl)-L-tryptophan = H2O + Elymoclavine
